PI4KAP1 (Homo sapiens): relations recorded in Comparative Toxicogenomics Database

PI4KAP1 is affected by N,N-diethyl-m-toluamide [PMID 28991164]; bisphenol A [PMID 36232920]; cisplatin [PMID 27392435]; doxorubicin [PMID 29803840]; fipronil [PMID 28991164]; sunitinib [PMID 31533062]; valproic acid [PMID 29154799].